PCDH9 (protocadherin 9)
Signalling relations curated in SPIKE. Organism: Homo sapiens.

Upstream: MYC inhibits (-) PCDH9 by transcription regulation. MYC putative target genes [Zeller 2006, PMID 17093053]
Interacts with: BCL6 (Y2H) [PMID 17145710]